A drug

## Properties
Formula: C66H126N2O19P2. xNa

## Efficacy
Anti-inflammatory, Toll-like receptor antagonist

## Targets
TLR4 (CD284)

## Pathways of the targets
Toll-like receptor signaling pathway (hsa04620)

The drug described above: Eritoran sodium (JAN)
KEGG drug D09573

## Classification
Target-based classification of drugs > Signaling molecules and receptors > Pattern recognition receptors > Toll-like receptors > TLR4 (CD284)

## Comment
See Eritoran tetrasodium
Chemical structure group: DG01426

## Cross-references
PubChem: 124490313
LigandBox: D09573
